Organism: Paracoccus denitrificans PD1222
Source: RegPrecise 3
Regulator type: RNA regulatory element
Size: 12 genes in 3 operons
Method: comparative genomics reconstruction; positions are relative to the first gene's start codon

Regulated operons:
Operon tenA
  Element: GCGCCACCAAGGGGA... at -196 (score 52.9)
  tenA (Pden_3673): Thiaminase II (EC 3.5.99.2)
Operon thiC
  Element: CCTCACGTCAGGGGA... at -253 (score 51)
  thiC (Pden_2944): Thiamin biosynthesis protein ThiC
Operon thiD-thiO-thiS-thiG-thiE-thiF-thiY-tenA-thiZ-thiX
  Element: ACTCATACACTTGGG... at -145 (score 82.4)
  thiD (Pden_0042): Phosphomethylpyrimidine kinase (EC 2.7.4.7)
  thiO (Pden_0041): Glycine oxidase ThiO (EC 1.4.3.19)
  thiS (Pden_0040): Sulfur carrier protein ThiS
  thiG (Pden_0039): Thiazole biosynthesis protein ThiG
  thiE (Pden_0038): Thiamin-phosphate pyrophosphorylase (EC 2.5.1.3)
  thiF (Pden_0037): Thiamine biosynthesis protein ThiF
  thiY (Pden_0036): Hydroxymethylpyrimidine ABC transporter, substrate-binding component
  tenA (Pden_0035): Thiaminase II (EC 3.5.99.2)
  thiZ (Pden_0034): Hydroxymethylpyrimidine ABC transporter, ATPase component
  thiX (Pden_0033): Hydroxymethylpyrimidine ABC transporter, transmembrane component

Regulon: TPP regulon
Biological process: Thiamine biosynthesis
Effector: Thiamine pyrophosphate
Regulator family: RF00059
Regulog: TPP - Rhodobacterales
